MNXR198640: reaction in the MetaNetX namespace

Reaction: 2 oxidized [2Fe-2S]-[ferredoxin] + (5S)-albaflavenol + H2O = 2 reduced [2Fe-2S]-[ferredoxin] + (+)-epi-isozizaene + O2
Not balanced or not checked.
Compounds:
- oxidized [2Fe-2S]-[ferredoxin] (MNXM1089881; rheaG:10000)
- (5S)-albaflavenol (MNXM733102; chebi:51480), C15H24O, charge 0, SMILES CC1=C2[C@@H](O)C[C@H](C)[C@]23CC[C@@H](C3)C1(C)C
- H2O (WATER; mnx:WATER), H2O, charge 0, SMILES [H]O[H]
- reduced [2Fe-2S]-[ferredoxin] (MNXM1089882; rheaG:10001)
- (+)-epi-isozizaene (MNXM727899; chebi:51458), C15H24, charge 0, SMILES CC1=C2CC[C@H](C)[C@]23CC[C@@H](C3)C1(C)C
- O2 (MNXM735438; chebi:15379), O2, charge 0, SMILES O=O

The same reaction in each source database:
- Rhea 25976: (+)-epi-isozizaene + 2 reduced [2Fe-2S]-[ferredoxin] + O2 + 2 H(+) = (5S)-albaflavenol + 2 oxidized [2Fe-2S]-[ferredoxin] + H2O
